ARHGAP31
Type: protein
Organism: Homo sapiens
Identifier: Q2M1Z3
Protein name: Rho GTPase-activating protein 31

Targets:
1. ARHGAP31 down-regulates the activity of CDC42 as a GTPase-activating protein. PMID 32203420
2. ARHGAP31 down-regulates the activity of RAC1 as a GTPase-activating protein. PMID 32203420
3. ARHGAP31 down-regulates the activity of RHOA as a GTPase-activating protein. PMID 32203420